MNXR159281: 2-lysophosphatidylcholine O-acyl transferase (18:2(9Z,12Z)/14:0)

Reaction: 1-18:2(9Z,12Z)-2-lysophosphatidylcholine + tetradecanoyl-CoA = Phosphatidylcholine(18:2(9Z,12Z)/14:0) + CoA
Not balanced or not checked.
Compounds:
- 1-18:2(9Z,12Z)-2-lysophosphatidylcholine (MNXM1091653; biggM:1agpc182)
- tetradecanoyl-CoA (MNXM1104283; chebi:57385), C35H58N7O17P3S, charge -4, SMILES CCCCCCCCCCCCCC(=O)SCCNC(=O)CCNC(=O)[C@H](O)C(C)(C)COP(=O)([O-])OP(=O)([O-])OC[C@H]1O[C@@H](N2C=NC3=C2N=CN=C3N)[C@H](O)[C@@H]1OP(=O)([O-])[O-]
- Phosphatidylcholine(18:2(9Z,12Z)/14:0) (MNXM1093778; biggM:pc182n6140)
- CoA (MNXM727276; chebi:57287), C21H32N7O16P3S, charge -4, SMILES CC(C)(COP(=O)([O-])OP(=O)([O-])OC[C@H]1O[C@@H](N2C=NC3=C2N=CN=C3N)[C@H](O)[C@@H]1OP(=O)([O-])[O-])[C@@H](O)C(=O)NCCC(=O)NCCS

The same reaction in each source database:
- BiGG LPCAT_LNA_MYRS_sn2_c (2-lysophosphatidylcholine O-acyl transferase (18:2(9Z,12Z)/14:0)): Coenzyme A + Phosphatidylcholine(18:2(9Z,12Z)/14:0) = Tetradecanoyl-CoA (n-C14:0CoA) + 1-18:2(9Z,12Z)-2-lysophosphatidylcholine
